Text mining of the figure suggests these Homo sapiens genes: GNA15, GPR162, PLCB4, PLCZ1, GNA11, NMUR1, PLCB3, GNAQ, GNA14, PLCG2, PLCD4, PLCD1, PLCG1, PLCD3, PLCB1, PLCE1, PLCB2

Caption: Mechanisms involved in lipid modulation of voltage-gated N- and L-type calcium channels by the slow pathway. The subunit structure of high threshold neuronal calcium channel complexes is illustrated together with a putative fatty acid regulatory domain (RD) that can also bind the palmitic acid side chains present in the N terminus of β2a subunits. For details see text. PLC, phospholipase C; PLA2, phospholipase A2; DAG-L, diacylglycerol lipase; PIP2, phosphatidylinositol 4,5-bisphosphate; IP3, inositol trisphosphate; βnp, nonpalmitoylated β subunit.
Paper: An oily competition: role of β subunit palmitoylation for Ca2+ channel modulation by fatty acids. Jörg Striessnig. J Gen Physiol. 2009 Nov;134(5):363-367. PMC2768802, Figure 1
Pathway figure: Mechanisms involved in lipid modulation of voltage-gated N- and L-type calcium channels by the slow pathway
